Reaction: CTP (MNXM1103718) + Pa hs 18 2 18 2 (MNXM147256) = diphosphate (MNXM11) + Cdpdag hs 18 2 18 2 (MNXM148151)
Not balanced or not checked.

The same reaction in each source database:
- BiGG: Diphosphate + Cdpdag hs 18 2 18 2[c] = CTP C9H12N3O14P3 + H+ + Pa hs 18 2 18 2[c]

Names: CDS 18 2 18 2

Source identifiers: BiGG CDS_18_2_18_2
MetaNetX MNXR96578
